Predicted amino acid biosynthesis pathways in S
Roles of relSpn in Stringent Response, Global Regulation, and Virulence of Serotype 2 Streptococcus pneumoniae D39. Krystyna M. Kazmierczak, et al. Mol Microbiol. ;72(3):590-611. PMC2739083, Fig. 5

Predicted amino acid biosynthesis pathways in S. pneumoniae D39 based on genomic sequences (; ). Arrows are not scaled to reflect lengths of pathways. “X” indicates incomplete or missing pathway. “?” indicates a complete pathway that appears nonfunctional under tested conditions. D39 did not grow in CDM drop-out media lacking boxed amino acids. Relative transcript amounts for some biosynthesis genes increased (amino acids indicated with asterisks) or decreased (pound signs) upon mupirocin treatment (see text and , lines 1, 2, 9).
